Citrate Cycle (TCA Cycle) in Clostridium acetobutylicum ATCC 824
Subsystem of OptFlux repository model iCAC490, a genome-scale metabolic model of Clostridium acetobutylicum ATCC 824. It holds 8 reactions and 6 genes.

- NADH + Oxaloacetate + 1.01 H+ -> NAD+ + (S)-Malate in the cytoplasm. (S)-malate:NAD+ oxidoreductase (EC 1.1.1.37), encoded by CAC0566.
- (S)-Malate -> H2O + 0.01 H+ + Fumarate in the cytoplasm. (S)-malate hydro-lyase (fumarate-forming) (EC 4.2.1.2), encoded by CAC3090|CAC3091.
- Citrate -> Isocitrate in the cytoplasm. citrate hydroxymutase (EC 4.2.1.3), encoded by CAC0971.
- NAD+ + Isocitrate -> NADH + CO2 + 2-Oxoglutarate + 0.02 H+ in the cytoplasm. Isocitrate:NAD+ oxidoreductase (decarboxylating) (EC 1.1.1.41, 1.1.1.286), encoded by CAC0972.
- CoA + 2-Oxoglutarate + Oxidized ferredoxin -> CO2 + H+ + Succinyl-CoA + Reduced ferredoxin in the cytoplasm. 2-oxoglutarate:ferredoxin oxidoreductase (decarboxylating) (EC 1.2.7.3), encoded by CAC2458|CAC2459.
- Succinyl-CoA + Oxidized ferredoxin -> CoA + Succinate + 2.96 H+ + Reduced ferredoxin in the cytoplasm. 6-(2-Amino-2-carboxyethyl)-7,8-dioxo-7,8-dihydroquinoline-2,4- (EC 1.2.7.-), encoded by CAC2229.
- 0.01 H+ + Citrate -> H2O + cis-Aconitate in the cytoplasm. citrate hydro-lyase (cis-aconitate-forming) (EC 4.2.1.3, 4.2.1.4), encoded by CAC0971.
- H2O + cis-Aconitate -> 0.01 H+ + Isocitrate in the cytoplasm. isocitrate hydro-lyase (cis-aconitate-forming) (EC 4.2.1.3), encoded by CAC0971.